Organism: Homo sapiens
Source: CORUM
Cell line: Epithelial KB cells; HEK-293 cells
Purification: anti tag coimmunoprecipitation; experimental interaction detection
Reference: PMID 14670075

Subunits (3):
- MAP3K7 (mitogen-activated protein kinase kinase kinase 7): Mitogen-activated protein kinase kinase kinase 7
- TAB1 (TGF-beta activated kinase 1 (MAP3K7) binding protein 1): TGF-beta-activated kinase 1 and MAP3K7-binding protein 1
- TAB3 (TGF-beta activated kinase 1 (MAP3K7) binding protein 3): TGF-beta-activated kinase 1 and MAP3K7-binding protein 3

Complex: TAK1-TAB1-TAB3 complex
Two distinct TAK1 complexes are present in cells, one comprises TAK1 complexed with TAB1 and TAB2 (CORUM-ID: 2758), and the other TAK1 complexed with TAB1 and TAB3 (CORUM-ID: 8567). (PMID: 14670075)
Synonyms: MAP3K7-TAB1-TAB3
Functions: response to tumor necrosis factor; regulation of inflammatory response; response to interleukin-1
